Ligand: compound 74 [PMID: 24793884]
Type: synthetic organic

Targets:
cell division cycle 7 [CDC7] (inhibitor, inhibition; pIC50 8.4; human; PMID 24793884)
oxidative stress responsive kinase 1 [OXSR1] (inhibitor, inhibition; human; PMID 24793884)
serine/threonine kinase 32B [STK32B] (inhibitor, inhibition; human; PMID 24793884)